Isopentenyl diphosphate biosynthesis via DXP pathway in Chlorobaculum parvum (strain DSM 263 / NCIMB 8327) (Chlorobium vibrioforme subsp. thiosulfatophilum)

Class: Isoprenoid biosynthesis

Sub-pathway: isopentenyl diphosphate from 1-deoxy-D-xylulose 5-phosphate
Step 2 of 6: 2-C-methyl-D-erythritol 4-phosphate cytidylyltransferase, gene ispD (Cpar_1335), UniProt B3QP85, EC 2.7.7.60
  2-C-methyl-D-erythritol 4-phosphate + CTP + H(+) = 4-CDP-2-C-methyl-D-erythritol + diphosphate [RHEA:13429]
  Function: Catalyzes the formation of 4-diphosphocytidyl-2-C-methyl-D-erythritol from CTP and 2-C-methyl-D-erythritol 4-phosphate (MEP).
  Evidence for the pathway: by sequence model
Step 3 of 6: 4-diphosphocytidyl-2-C-methyl-D-erythritol kinase, gene ispE (Cpar_1582), UniProt B3QPX7, EC 2.7.1.148
  4-CDP-2-C-methyl-D-erythritol + ATP = 4-CDP-2-C-methyl-D-erythritol 2-phosphate + ADP + H(+) [RHEA:18437]
  Evidence for the pathway: by sequence model
Step 4 of 6: 2-C-methyl-D-erythritol 2,4-cyclodiphosphate synthase, gene ispF (Cpar_1528), UniProt B3QPS3, EC 4.6.1.12
  4-CDP-2-C-methyl-D-erythritol 2-phosphate = 2-C-methyl-D-erythritol 2,4-cyclic diphosphate + CMP [RHEA:23864]
  Cofactors: a divalent metal cation
  Function: Involved in the biosynthesis of isopentenyl diphosphate (IPP) and dimethylallyl diphosphate (DMAPP), two major building blocks of isoprenoid compounds. Catalyzes the conversion of 4-diphosphocytidyl-2-C-methyl-D-erythritol 2-phosphate (CDP-ME2P) to 2-C-methyl-D-erythritol 2,4-cyclodiphosphate (ME-CPP) with a corresponding release of cytidine 5-monophosphate (CMP).
  Evidence for the pathway: by sequence model
Step 6 of 6: 4-hydroxy-3-methylbut-2-enyl diphosphate reductase, gene ispH (Cpar_1751), UniProt B3QQE0, EC 1.17.7.4
  isopentenyl diphosphate + 2 oxidized [2Fe-2S]-[ferredoxin] + H2O = (2E)-4-hydroxy-3-methylbut-2-enyl diphosphate + 2 reduced [2Fe-2S]-[ferredoxin] + 2 H(+) [RHEA:24488]
  dimethylallyl diphosphate + 2 oxidized [2Fe-2S]-[ferredoxin] + H2O = (2E)-4-hydroxy-3-methylbut-2-enyl diphosphate + 2 reduced [2Fe-2S]-[ferredoxin] + 2 H(+) [RHEA:24825]
  Cofactors: [4Fe-4S] cluster
  Evidence for the pathway: by sequence model
